Metabolic Engineering of Lactococcus lactis (CellML model)

Publication: PMID 11932446

This is the original unchecked version of the model imported from the previous CellML model repository, 24-Jan-2006.
Frequently, the microorganisms which are used in biotech industries to manufacture valuable compounds such as drugs, fuels, and fibres, are not naturally optimised for maximum production. In bioengineering, one frequent aim is to maximise the flux through a particular pathway. However, due to the complex, branching nature of metabolic networks, increasing metabolic flux can be difficult.
Traditionally, metabolic control analysis (MCA) has been used to identify the specific enzymes that have the most control over the metabolic flux. In MCA, enzymes are assigned a flux control coefficient. This value quantifies the influence of a particular enzyme on overall metabolic flux. However, the alleviation of rate-limiting steps, by increasing the concentration of enzymes with a high flux control coefficient, is not always successful in increasing metabolic flux.
In the Hoefnagel et al. 2002 model described here, the authors demonstrate that an integrated approach of kinetic modelling, MCA, and experimental analysis can be used to successfully model pyruvate distribution in the bacterium Lactococcus lactis. Lactic acid bacteria are used in milk fermentation, the main product of which is lactate (see below). For dairy products such as butter, diacetyl produced by Lactococcus lactis is a flavour component. Naturally, diacetyl is only produced in small quantities, and butter manufacturers try to optimise its production. A combined approach to metabolic engineering identified the enzymes with the greatest effect on metabolic flux. In turn, this highlighted which genes should be targeted in the genetic engineering of the model organism in order to maximise metabolic output.
The model has been described here in CellML (the raw CellML description of the Hoefnagel et al. model can be downloaded in various formats as described in ).
Metabolic engineering of lactic acid bacteria, the combined approach: kinetic modelling, metabolic control and experimental analysis, Marcel H.N. Hoefnagel, Marjo J.C. Starrenburg, Dirk E. Martens, Jeroen Hugenholtz, Michiel Kleerebezem, Iris I. Van Swam, Roger Bongers, Hans V. Westerhoff, and Jacky L. Snoep, 2002, Microbiology , 148, 1003-1013. (Full text (HTML) and PDF versions of the article are available to subscribers on the Microbiology website.) PubMed ID: 11932446

Component PYR
  d(PYR)/dtime = V_GLYC - (V_LDH + V_PDH + 2 * V_ALS)
Component ACP
  d(ACP)/dtime = V_PTA - V_ACK
Component ACAL
  d(ACAL)/dtime = V_ACALDH - V_ADH
Component ACLAC
  d(ACLAC)/dtime = V_ALS - (V_ALDC + V_NEALC)
Component ACET
  d(ACET)/dtime = V_ALDC + V_NEALC - (V_ACETDH + V_ACETEFF)
Component ATP
  d(ATP)/dtime = V_GLYC + V_ACK - V_ATPase
Component NADH
  d(NADH)/dtime = V_GLYC + V_PDH - (V_LDH + V_ACALDH + V_ADH + V_ACETDH + V_NOX)
Component ACCOA
  d(ACCOA)/dtime = V_PDH - (V_ACALDH + V_PTA)
Component V_GLYC
  values: Km_GLC = 0.1 millimolar, Km_NAD = 0.14 millimolar, Km_ADP = 0.047 millimolar, Km_PYR = 25 millimolar, Km_NADH = 0.09 millimolar, Km_ATP = 0.019 millimolar, V_GLYC_max = 2397 flux
  V_GLYC = V_GLYC_max * GLC / Km_GLC * NAD / Km_NAD * ADP / Km_ADP / ((1 + GLC / Km_GLC + PYR / Km_PYR) * (1 + NAD / Km_NAD + NADH / Km_NADH) * (1 + ADP / Km_ADP + ATP / Km_ATP))
Component V_LDH
  values: Keq = 21120.7 millimolar, Km_LAC = 100 millimolar, Km_NAD = 2.4 millimolar, Km_PYR = 1.5 millimolar, Km_NADH = 0.08 millimolar, V_LDH_max = 5118 flux
  V_LDH = V_LDH_max * 1 / (Km_PYR * Km_NADH) * (PYR * NADH - LAC * NAD / Keq) / ((1 + PYR / Km_PYR + LAC / Km_LAC) * (1 + NADH / Km_NADH + NAD / Km_NAD))
Component V_PDH
  values: Ki = 46.4 millimolar, Km_NAD = 0.4 millimolar, Km_COA = 0.014 millimolar, Km_PYR = 1 millimolar, Km_NADH = 0.1 millimolar, Km_ACCOA = 0.008 millimolar, V_PDH_max = 21120.7 flux
  V_PDH = V_PDH_max * 1 / (1 + Ki * NADH / NAD) * PYR / Km_PYR * NAD / Km_NAD * COA / Km_COA / ((1 + PYR / Km_PYR) * (1 + NAD / Km_NAD + NADH / Km_NADH) * (1 + COA / Km_COA + ACCOA / Km_ACCOA))
Component V_PTA
  values: Keq = 0.0281 millimolar, Km_P = 2.6 millimolar, Ki_P = 2.6 millimolar, Km_COA = 0.12 millimolar, Ki_COA = 0.029 millimolar, Km_ACP = 0.7 millimolar, Ki_ACP = 0.2 millimolar, Ki_ACCOA = 0.2 millimolar, V_PTA_max = 259 flux
  V_PTA = V_PTA_max * 1 / (Ki_ACCOA * Km_P) * (ACCOA * P - ACP * COA / Keq) / (1 + ACCOA / Ki_ACCOA + P / Ki_P + ACP / Ki_ACP + COA / Ki_COA + ACCOA * P / (Ki_ACCOA * Km_P) + ACP * COA / (Km_ACP * Ki_COA))
Component V_ACK
  values: Keq = 174.2 millimolar, Km_AC = 7 millimolar, Km_ATP = 0.07 millimolar, Km_ADP = 0.5 millimolar, Km_ACP = 0.16 millimolar, V_ACK_max = 42 flux
  V_ACK = V_ACK_max * 1 / (Km_ADP * Km_ACP) * (ACP * ADP - AC * ATP / Keq) / ((1 + ACP / Km_ACP + AC / Km_AC) * (1 + ADP / Km_ADP + ATP / Km_ATP))
Component V_ACALDH
  values: Keq = 1 millimolar, Km_NAD = 0.08 millimolar, Km_NADH = 0.025 millimolar, Km_COA = 0.008 millimolar, Km_ACCOA = 0.007 millimolar, Km_ACAL = 10 millimolar, V_ACALDH_max = 97 flux
  V_ACALDH = V_ACALDH_max * 1 / (Km_ACCOA * Km_NADH) * (ACCOA * NADH - NAD * COA * ACAL / Keq) / ((1 + NAD / Km_NAD + NADH / Km_NADH) * (1 + ACCOA / Km_ACCOA + COA / Km_COA + ACAL / Km_ACAL + ACAL * COA / (Km_ACAL * Km_COA)))
Component V_ADH
  values: Keq = 12354.9 millimolar, Km_NAD = 0.08 millimolar, Km_NADH = 0.05 millimolar, Km_ETOH = 1 millimolar, Km_ACAL = 0.03 millimolar, V_ADH_max = 162 flux
  V_ADH = V_ADH_max * 1 / (Km_ACAL * Km_NADH) * (ACAL * NADH - ETOH * NAD / Keq) / ((1 + NAD / Km_NAD + NADH / Km_NADH) * (1 + ACAL / Km_ACAL + ETOH / Km_ETOH))
Component V_ALS
  values: N = 2.4, Keq = 9e+12 millimolar, Km_ACLAC = 100 millimolar, Km_PYR = 50 millimolar, V_ALS_max = 600 flux
  V_ALS = V_ALS_max * PYR / Km_PYR * (1 - ACLAC / (PYR * Keq)) * (PYR / Km_PYR + ACLAC / Km_ACLAC)^(N - 1) / (1 + (PYR / Km_PYR + ACLAC / Km_ACLAC)^N)
Component V_ALDC
  values: Km_ACLAC = 10 millimolar, Km_ACET = 100 millimolar, V_ALDC_max = 106 flux
  V_ALDC = V_ALDC_max * ACLAC / Km_ACLAC / (1 + ACLAC / Km_ACLAC + ACET / Km_ACET)
Component V_ACETEFF
  values: Km_ACET = 5 millimolar, V_ACETEFF_max = 200 flux
  V_ACETEFF = V_ACETEFF_max * ACET / Km_ACET / (1 + ACET / Km_ACET)
Component V_ACETDH
  values: Keq = 1400 millimolar, Km_NAD = 0.16 millimolar, Km_NADH = 0.02 millimolar, Km_BUT = 2.6 millimolar, Km_ACET = 0.06 millimolar, V_ACETDH_max = 105 flux
  V_ACETDH = V_ACETDH_max * 1 / (Km_ACET * Km_NADH) * (ACET * NADH - BUT * NAD / Keq) / ((1 + ACET / Km_ACET + BUT / Km_BUT) * (1 + NADH / Km_NADH + NAD / Km_NAD))
Component V_ATPase
  values: N = 2.6, Km_ATP = 6.2 millimolar, V_ATPase_max = 900 flux
  V_ATPase = V_ATPase_max * (ATP / (ADP * Km_ATP))^N / (1 + (ATP / (ADP * Km_ATP))^N)
Component V_NOX
  values: Km_NAD = 1 millimolar, Km_NADH = 0.041 millimolar, Km_O = 0.01 millimolar, V_NOX_max = 4117 flux
  V_NOX = V_NOX_max * NADH * O / (Km_NADH * Km_O) / ((1 + NADH / Km_NADH + NAD / Km_NAD) * (1 + O / Km_O))
Component V_NEALC
  values: k = 0.0003 first order rate constant
  V_NEALC = k * ACLAC